A KEGG ortholog group

The ortholog described above: O-antigen biosynthesis protein WbqL
KEGG ortholog K13011
Symbol: wbqL
